A drug

[Properties]
  Formula: C20H28N2O5. HCl
  Exact mass: 412.1765
  Mol weight: 412.91

[Efficacy]
  Analgesic, Opioid receptor agonist

[Targets]
  OPRM1

[Pathways of the targets]
  Neuroactive ligand-receptor interaction (hsa04080)

[Class]
  Neuropsychiatric agent
  DG02030  Anesthetics
  DG02027  General anesthetics
  DG02026  Opioid anesthetics
  DG01564  Opioid receptor agonist
  DG01563  mu-Opioid receptor agonist
  Analgesic
  DG01984  Opioid analgesics

The drug described above: Remifentanil hydrochloride (JAN/USAN)
KEGG drug D01177
Also called: Ultiva (TN)

[Classification]
  Anatomical Therapeutic Chemical (ATC) classification > N NERVOUS SYSTEM > N01 ANESTHETICS > N01A ANESTHETICS, GENERAL > N01AH Opioid anesthetics > N01AH06 Remifentanil
  Therapeutic category of drugs in Japan > 8  Narcotics > 82  Non-alkaloidal narcotics > 821  Synthetic narcotics > 8219  Others
  Drug groups > Neuropsychiatric agent > DG02030  Anesthetics > DG02027  General anesthetics > DG02026  Opioid anesthetics > DG00795  Remifentanil
  Drug groups > Neuropsychiatric agent > DG01564  Opioid receptor agonist > DG01563  mu-Opioid receptor agonist > DG00795  Remifentanil
  Drug groups > Analgesic > DG01984  Opioid analgesics > DG00795  Remifentanil
  Target-based classification of drugs > G Protein-coupled receptors > Rhodopsin family > Opioid > OPRM1
  New drug approvals in Japan [br08318.html] > Drugs with new active ingredients

[Comment]
  opioid
  Phenylpiperidine derivative
  Therapeutic category: 8219
  ATC code: N01AH06
  Chemical structure group: DG00795
  Product (DG00795): D01177<JP/US>

[Cross-references]
  CAS: 132539-07-2
  PubChem: 7848240
  LigandBox: D01177
